Curated chemical-gene interactions, Comparative Toxicogenomics Database
Organism: Rattus

The compound results in increased expression of mRNA:
- CLCN7, CYB5A, CYP2C7, CYP3A23-3A1, CYP4A8, DDC, GAD2, GNAO1, GSTA2, IGF2R, OGG1, PLCD4, POR, PSEN2, SULT1B1 (PMID 12807726)

The compound results in decreased expression of mRNA:
- AKT2, APOA4, CAMK4, CNN1, DPP4, JUP, LIPC, LYN, MAPK14 (PMID 12807726)

The compound results in increased expression of protein:
- CYP2B1, CYP2C6, CYP3A23-3A1 (PMID 15713442)

The compound results in decreased expression of protein:
- CYP2D1 (PMID 15713442)

The compound affects the activity of protein:
- POR (PMID 12807726)

Interactions in context:
- the compound affects the expression of and affects the activity of CYP2C11 protein (PMID 12807726)
- the compound affects the expression of and affects the activity of CYP3A2 protein (PMID 12807726)

Compound: Phenobarbital (MeSH D010634)
